Regulon: HexR regulon
Organism: Pseudoalteromonas atlantica T6c
Source: RegPrecise 3
Regulator type: Transcription factor
Regulation mode: repressor (activator)
Size: 15 genes in 9 operons
Method: comparative genomics reconstruction; positions are relative to the first gene's start codon
Biological process: Central carbohydrate metabolism
Effector: 2-keto-3-deoxy-6-phosphogluconate
Regulator family: RpiR
Regulator locus tag: Patl_0969
Regulog: HexR - Alteromonadales

Regulated operons:
Operon cpsA
  Site: TCGTAATTATACAACAG at -237 (score 4.8)
  cpsA (Patl_1070): Capsular polysaccharide synthesis enzyme CpsA, sugar transferase
Operon glgP
  Site: TTGTAATTTAATTACGG at -71 (score 5.5)
  glgP (Patl_2197): Glycogen phosphorylase (EC 2.4.1.1)
Operon pykA
  Site: TCGTAATTAAATTACGA at -190 (score 5.7)
  pykA (Patl_0968): Pyruvate kinase (EC 2.7.1.40)
Operon tal-pgi
  Site: TTGTAATTTTACAACAT at -35 (score 5.1)
  tal (Patl_3622): Transaldolase (EC 2.2.1.2)
  pgi (Patl_3623): Glucose-6-phosphate isomerase (EC 5.3.1.9)
Operon ppsA
  Site: TAGTAATATAATTACAT at -193 (score 5.5)
  ppsA (Patl_1744): Phosphoenolpyruvate synthase (EC 2.7.9.2)
Operon gapA-aldE
  Site: TCGTAATTATATTTCAT at -76 (score 5.3)
  gapA (Patl_1634): NAD-dependent glyceraldehyde-3-phosphate dehydrogenase (EC 1.2.1.12)
  aldE (Patl_1633): Predicted aldose 1-epimerase
Operon zwf-pgl-edd-glk-eda
  Site: ACGTTGTAAAATTACAA at -116 (score 5)
  zwf (Patl_0970): Glucose-6-phosphate 1-dehydrogenase (EC 1.1.1.49)
  pgl (Patl_0971): 6-phosphogluconolactonase (EC 3.1.1.31), eukaryotic type
  edd (Patl_0972): Phosphogluconate dehydratase (EC 4.2.1.12)
  glk (Patl_0973): Glucokinase (EC 2.7.1.2)
  eda (Patl_0974): 2-dehydro-3-deoxyphosphogluconate aldolase (EC 4.1.2.14)
Operon hexR
  Site: TTGTAATTTTACAACGT at -176 (score 5)
  hexR (Patl_0969): Central carbohydrate metabolism transcription regulator HexR, RpiR family
Operon gapB
  Site: TTGTAGTTAAATTACCA at -179 (score 5.1)
  gapB (Patl_1640): NADPH-dependent glyceraldehyde-3-phosphate dehydrogenase (EC 1.2.1.13)
